Organism: Streptococcus thermophilus (strain CNRZ 1066)

Sub-pathway: 7,8-dihydroneopterin triphosphate from GTP
Step 1 of 1: GTP cyclohydrolase 1, gene folE (str1544), UniProt Q5LYM8, EC 3.5.4.16
  GTP + H2O = 7,8-dihydroneopterin 3'-triphosphate + formate + H(+) [RHEA:17473]
  Evidence for the pathway: by sequence model

Pathway: 7,8-dihydroneopterin triphosphate biosynthesis (cofactor biosynthesis) in Streptococcus thermophilus (strain CNRZ 1066).
